Type: protein
Organism: Homo sapiens

Curated causal relations that act on it:
- AURKA (Aurora kinase A) stabilizes [this protein] by phosphorylation at Ser56 (SKAQLSSsLQEGVMQ).
  Evidence (PMID 35389552): Mechanistically, Aurora A phosphorylated [this protein] at S56 residue to protect the protein from cleavage and degradation, thus methylation of Aurora A and phosphorylation of [this protein] bilaterally formed a positive regulating loop.
- BRCA1 (Breast cancer type 1 susceptibility protein) destabilizes [this protein] by ubiquitination at Lys292 (EGEGQFEkLCQESAK).
  Evidence (PMID 32826945; Homo sapiens): Proteomic data analysis revealed interaction between [this protein] and BRCA1 and further study revealed that BRCA1 ubiquitinates [this protein] at K292 residue. These results suggested that BRCA1 interacts with and promotes degradation of [this protein] via polyubiquitination .

Regulated entity: NSD2
Identifier: O96028
Protein name: Histone-lysine N-methyltransferase NSD2